Relations of Homo sapiens ATP1A1 in PhosphoSitePlus, through Pathway Commons

ATP1A1 has its phosphorylation controlled by PRKACA [PMID 15621037, 15972390, 23312004]; SRC [PMID 16946300, 17016520, 17360941, 17389395, 18083107, 18180459 and 31 more].